MNXR137452: N,N-bisformyl-dityrosine transport (extracellular)

Reaction: N,N-bisformyl-dityrosine (MNXM12328) [side 1] = N,N-bisformyl-dityrosine (MNXM12328) [side 2]
Mass and charge balanced. Transport between compartments.
Compounds:
- N,N-bisformyl-dityrosine (MNXM12328; seedM:cpd16877)

The same reaction in each source database:
- ModelSEED rxn13362 (N,N-bisformyl-dityrosine transport (extracellular); N,N-bisformyl-dityrosine transport; NFORTYRt): N,N-bisformyl-dityrosine [inside] = N,N-bisformyl-dityrosine [outside]
